Pathway: 3-deoxy-D-manno-octulosonate biosynthesis
Organism: Escherichia coli O17:K52:H18 (strain UMN026 / ExPEC)

Class: Carbohydrate biosynthesis

Sub-pathway: 3-deoxy-D-manno-octulosonate from D-ribulose 5-phosphate
Step 2 of 3: 2-dehydro-3-deoxyphosphooctonate aldolase, gene kdsA (ECUMN_1512), UniProt B7N426, EC 2.5.1.55
  D-arabinose 5-phosphate + phosphoenolpyruvate + H2O = 3-deoxy-alpha-D-manno-2-octulosonate-8-phosphate + phosphate [RHEA:14053]
  Location: Cytoplasm
  Evidence for the pathway: by sequence model
